DNA-deoxycytidine-thymidine-dimer (cpd37210) in ModelSEED biochemistry

formula C19H23N5O21P4R4, charge -4; SMILES *OP(=O)([O-])OC[C@H]1O[C@@H](N2C(=O)N=C(N)C3C2[C@]2(C)C(=O)NC(=O)N([C@H]4C[C@H](OP(=O)([O-])O*)[C@@H](COP(=O)([O-])O*)O4)C32)C[C@@H]1OP(=O)([O-])O*

Synonyms: a dimer of non-adjacent 2'-deoxycytidine and thymidine in DNA

MetaCyc DNA-deoxycytidine-thymidine-dimer

Consumed in:
- hn + DNA-deoxycytidine-thymidine-dimer <=> DNA-Cytosines + DNA-thymidines (rxn42450)
- 2 H2O + DNA-deoxycytidine-thymidine-dimer <=> 2 DNA-containing-a-Apyrimidinic-Sites + 5-amino-4a-methyl-1,2,3,4,4a,4b,7,8,8a,8b-decahydro-1,3,6,8-tetraazabiphenylene-2,4,7-trione (rxn43638)